Curated chemical-gene interactions, Comparative Toxicogenomics Database (part 3 of 3)
Organism: Danio rerio

- [[Polypropylenes results in increased abundance of the compound] which affects metabolic process] which results in decreased abundance of Cholecalciferol, in Intestines (PMID 39288879)
- [[Polypropylenes results in increased abundance of the compound] which affects metabolic process] which results in decreased abundance of Citrulline, in Intestines (PMID 39288879)
- [[Polypropylenes results in increased abundance of the compound] which affects metabolic process] which results in decreased abundance of Cytidine Monophosphate N-Acetylneuraminic Acid, in Intestines (PMID 39288879)
- [[Polypropylenes results in increased abundance of the compound] which affects metabolic process] which results in decreased abundance of Dehydroepiandrosterone, in Intestines (PMID 39288879)
- [[Polypropylenes results in increased abundance of the compound] which affects metabolic process] which results in decreased abundance of D-ribono-1,4-lactone, in Intestines (PMID 39288879)
- [[Polypropylenes results in increased abundance of the compound] which affects metabolic process] which results in decreased abundance of Flavin Mononucleotide, in Intestines (PMID 39288879)
- [[Polypropylenes results in increased abundance of the compound] which affects metabolic process] which results in decreased abundance of fructose-6-phosphate, in Intestines (PMID 39288879)
- [[Polypropylenes results in increased abundance of the compound] which affects metabolic process] which results in decreased abundance of fumaric acid, in Intestines (PMID 39288879)
- [[Polypropylenes results in increased abundance of the compound] which affects metabolic process] which results in decreased abundance of gallocatechol, in Intestines (PMID 39288879)
- [[Polypropylenes results in increased abundance of the compound] which affects metabolic process] which results in decreased abundance of gamma-Aminobutyric Acid, in Intestines (PMID 39288879)
- [[Polypropylenes results in increased abundance of the compound] which affects metabolic process] which results in decreased abundance of gluconic acid, in Intestines (PMID 39288879)
- [[Polypropylenes results in increased abundance of the compound] which affects metabolic process] which results in decreased abundance of Glutamic Acid, in Intestines (PMID 39288879)
- [[Polypropylenes results in increased abundance of the compound] which affects metabolic process] which results in decreased abundance of glutamyl-glutamic acid, in Intestines (PMID 39288879)
- [[Polypropylenes results in increased abundance of the compound] which affects metabolic process] which results in decreased abundance of Glutathione Disulfide, in Intestines (PMID 39288879)
- [[Polypropylenes results in increased abundance of the compound] which affects metabolic process] which results in decreased abundance of hexanoylcarnitine, in Intestines (PMID 39288879)
- [[Polypropylenes results in increased abundance of the compound] which affects metabolic process] which results in decreased abundance of indole, in Intestines (PMID 39288879)
- [[Polypropylenes results in increased abundance of the compound] which affects metabolic process] which results in decreased abundance of Levodopa, in Intestines (PMID 39288879)
- [[Polypropylenes results in increased abundance of the compound] which affects metabolic process] which results in decreased abundance of Lysine, in Intestines (PMID 39288879)
- [[Polypropylenes results in increased abundance of the compound] which affects metabolic process] which results in decreased abundance of malic acid, in Intestines (PMID 39288879)
- [[Polypropylenes results in increased abundance of the compound] which affects metabolic process] which results in decreased abundance of methionine methyl ester, in Intestines (PMID 39288879)
- [[Polypropylenes results in increased abundance of the compound] which affects metabolic process] which results in decreased abundance of N-acetylalanine, in Intestines (PMID 39288879)
- [[Polypropylenes results in increased abundance of the compound] which affects metabolic process] which results in decreased abundance of N-acetylhistidine, in Intestines (PMID 39288879)
- [[Polypropylenes results in increased abundance of the compound] which affects metabolic process] which results in decreased abundance of N-acetylphenylalanine, in Intestines (PMID 39288879)
- [[Polypropylenes results in increased abundance of the compound] which affects metabolic process] which results in decreased abundance of Niacin, in Intestines (PMID 39288879)
- [[Polypropylenes results in increased abundance of the compound] which affects metabolic process] which results in decreased abundance of N-lactoyl-phenylalanine, in Intestines (PMID 39288879)
- [[Polypropylenes results in increased abundance of the compound] which affects metabolic process] which results in decreased abundance of norbuprenorphine, in Intestines (PMID 39288879)
- [[Polypropylenes results in increased abundance of the compound] which affects metabolic process] which results in decreased abundance of octopine, in Intestines (PMID 39288879)
- [[Polypropylenes results in increased abundance of the compound] which affects metabolic process] which results in decreased abundance of Ornithine, in Intestines (PMID 39288879)
- [[Polypropylenes results in increased abundance of the compound] which affects metabolic process] which results in decreased abundance of Pantothenic Acid, in Intestines (PMID 39288879)
- [[Polypropylenes results in increased abundance of the compound] which affects metabolic process] which results in decreased abundance of phenylalanylphenylalanine, in Intestines (PMID 39288879)
- [[Polypropylenes results in increased abundance of the compound] which affects metabolic process] which results in decreased abundance of prolylleucine, in Intestines (PMID 39288879)
- [[Polypropylenes results in increased abundance of the compound] which affects metabolic process] which results in decreased abundance of Prostaglandin D2, in Intestines (PMID 39288879)
- [[Polypropylenes results in increased abundance of the compound] which affects metabolic process] which results in decreased abundance of sedoheptulose 7-phosphate, in Intestines (PMID 39288879)
- [[Polypropylenes results in increased abundance of the compound] which affects metabolic process] which results in decreased abundance of Sodium Cholate, in Intestines (PMID 39288879)
- [[Polypropylenes results in increased abundance of the compound] which affects metabolic process] which results in decreased abundance of Succinic Acid, in Intestines (PMID 39288879)
- [[Polypropylenes results in increased abundance of the compound] which affects metabolic process] which results in decreased abundance of Taurocholic Acid, in Intestines (PMID 39288879)
- [[Polypropylenes results in increased abundance of the compound] which affects metabolic process] which results in decreased abundance of Taurodeoxycholic Acid, in Intestines (PMID 39288879)
- [[Polypropylenes results in increased abundance of the compound] which affects metabolic process] which results in decreased abundance of Threonine, in Intestines (PMID 39288879)
- [[Polypropylenes results in increased abundance of the compound] which affects metabolic process] which results in decreased abundance of Tryptophan, in Intestines (PMID 39288879)
- [[Polypropylenes results in increased abundance of the compound] which affects metabolic process] which results in decreased abundance of Uric Acid, in Intestines (PMID 39288879)
- [[Polypropylenes results in increased abundance of the compound] which affects metabolic process] which results in decreased abundance of veratraldehyde, in Intestines (PMID 39288879)
- [[Polypropylenes results in increased abundance of the compound] which affects metabolic process] which results in decreased abundance of xanthosine, in Intestines (PMID 39288879)
- [[Polypropylenes results in increased abundance of the compound] which affects metabolic process] which results in increased abundance of 6-pentylpyrone, in Intestines (PMID 39288879)
- [[Polypropylenes results in increased abundance of the compound] which affects metabolic process] which results in increased abundance of acetophenone, in Intestines (PMID 39288879)
- [[Polypropylenes results in increased abundance of the compound] which affects metabolic process] which results in increased abundance of benzylideneacetone, in Intestines (PMID 39288879)
- [[Polypropylenes results in increased abundance of the compound] which affects metabolic process] which results in increased abundance of Caprolactam, in Intestines (PMID 39288879)
- [[Polypropylenes results in increased abundance of the compound] which affects metabolic process] which results in increased abundance of carvone, in Intestines (PMID 39288879)
- [[Polypropylenes results in increased abundance of the compound] which affects metabolic process] which results in increased abundance of Estradiol, in Intestines (PMID 39288879)
- [[Polypropylenes results in increased abundance of the compound] which affects metabolic process] which results in increased abundance of gingerol, in Intestines (PMID 39288879)
- [[Polypropylenes results in increased abundance of the compound] which affects metabolic process] which results in increased abundance of Methenolone, in Intestines (PMID 39288879)
- [[Polypropylenes results in increased abundance of the compound] which affects metabolic process] which results in increased abundance of Neopterin, in Intestines (PMID 39288879)
- [[Polypropylenes results in increased abundance of the compound] which affects metabolic process] which results in increased abundance of N-oleoyldopamine, in Intestines (PMID 39288879)
- [[Polypropylenes results in increased abundance of the compound] which affects metabolic process] which results in increased abundance of Ouabain, in Intestines (PMID 39288879)
- [[Polypropylenes results in increased abundance of the compound] which affects metabolic process] which results in increased abundance of prostaglandin G2, in Intestines (PMID 39288879)
- [[Polypropylenes results in increased abundance of the compound] which affects metabolic process] which results in increased abundance of Spermidine, in Intestines (PMID 39288879)
- [[Polypropylenes results in increased abundance of the compound] which affects metabolic process] which results in increased abundance of valerophenone, in Intestines (PMID 39288879)
- [[Polypropylenes results in increased abundance of the compound] which affects metabolic process] which results in increased abundance of verrucarol, in Intestines (PMID 39288879)
- [Polystyrenes results in increased abundance of the compound analog] which affects metabolic process, in Intestines (PMID 38135083)
- [[Polystyrenes results in increased abundance of the compound analog] which affects metabolic process] which results in decreased abundance of Valerates, in Intestines (PMID 38135083)
- [[Polystyrenes results in increased abundance of the compound] co-treated with [Polystyrenes results in increased abundance of the compound analog]] affects metabolic process, in Intestines (PMID 38135083)
- [[[Polystyrenes results in increased abundance of the compound] co-treated with [Polystyrenes results in increased abundance of the compound analog]] affects metabolic process] which results in decreased abundance of Acetic Acid, in Intestines (PMID 38135083)
- [[[Polystyrenes results in increased abundance of the compound] co-treated with [Polystyrenes results in increased abundance of the compound analog]] affects metabolic process] which results in decreased abundance of Butyric Acid, in Intestines (PMID 38135083)
- [[[Polystyrenes results in increased abundance of the compound] co-treated with [Polystyrenes results in increased abundance of the compound analog]] affects metabolic process] which results in decreased abundance of isobutyric acid, in Intestines (PMID 38135083)
- [[[Polystyrenes results in increased abundance of the compound] co-treated with [Polystyrenes results in increased abundance of the compound analog]] affects metabolic process] which results in decreased abundance of propionic acid, in Intestines (PMID 38135083)
- [[[Polystyrenes results in increased abundance of the compound] co-treated with [Polystyrenes results in increased abundance of the compound analog]] affects metabolic process] which results in decreased abundance of Valerates, in Intestines (PMID 38135083)
- [Polyvinyl Chloride results in increased abundance of the compound] which affects metabolic process, in Intestines (PMID 39288879)
- [[Polyvinyl Chloride results in increased abundance of the compound] which affects metabolic process] which results in decreased abundance of 7-ketolithocholic acid, in Intestines (PMID 39288879)
- [[Polyvinyl Chloride results in increased abundance of the compound] which affects metabolic process] which results in decreased abundance of Acetylcarnitine, in Intestines (PMID 39288879)
- [[Polyvinyl Chloride results in increased abundance of the compound] which affects metabolic process] which results in decreased abundance of Chenodeoxycholic Acid, in Intestines (PMID 39288879)
- [[Polyvinyl Chloride results in increased abundance of the compound] which affects metabolic process] which results in decreased abundance of Cholecalciferol, in Intestines (PMID 39288879)
- [[Polyvinyl Chloride results in increased abundance of the compound] which affects metabolic process] which results in decreased abundance of Cholic Acid, in Intestines (PMID 39288879)
- [[Polyvinyl Chloride results in increased abundance of the compound] which affects metabolic process] which results in decreased abundance of ciprostene, in Intestines (PMID 39288879)
- [[Polyvinyl Chloride results in increased abundance of the compound] which affects metabolic process] which results in decreased abundance of Citrulline, in Intestines (PMID 39288879)
- [[Polyvinyl Chloride results in increased abundance of the compound] which affects metabolic process] which results in decreased abundance of Cytidine Monophosphate N-Acetylneuraminic Acid, in Intestines (PMID 39288879)
- [[Polyvinyl Chloride results in increased abundance of the compound] which affects metabolic process] which results in decreased abundance of Deoxycholic Acid, in Intestines (PMID 39288879)
- [[Polyvinyl Chloride results in increased abundance of the compound] which affects metabolic process] which results in decreased abundance of D-ribono-1,4-lactone, in Intestines (PMID 39288879)
- [[Polyvinyl Chloride results in increased abundance of the compound] which affects metabolic process] which results in decreased abundance of Enrofloxacin, in Intestines (PMID 39288879)
- [[Polyvinyl Chloride results in increased abundance of the compound] which affects metabolic process] which results in decreased abundance of gallocatechol, in Intestines (PMID 39288879)
- [[Polyvinyl Chloride results in increased abundance of the compound] which affects metabolic process] which results in decreased abundance of gluconic acid, in Intestines (PMID 39288879)
- [[Polyvinyl Chloride results in increased abundance of the compound] which affects metabolic process] which results in decreased abundance of glutamyl-glutamic acid, in Intestines (PMID 39288879)
- [[Polyvinyl Chloride results in increased abundance of the compound] which affects metabolic process] which results in decreased abundance of Glutathione Disulfide, in Intestines (PMID 39288879)
- [[Polyvinyl Chloride results in increased abundance of the compound] which affects metabolic process] which results in decreased abundance of hexanoylcarnitine, in Intestines (PMID 39288879)
- [[Polyvinyl Chloride results in increased abundance of the compound] which affects metabolic process] which results in decreased abundance of indole-3-lactic acid, in Intestines (PMID 39288879)
- [[Polyvinyl Chloride results in increased abundance of the compound] which affects metabolic process] which results in decreased abundance of N-acetylmethionine, in Intestines (PMID 39288879)
- [[Polyvinyl Chloride results in increased abundance of the compound] which affects metabolic process] which results in decreased abundance of N-lactoyl-phenylalanine, in Intestines (PMID 39288879)
- [[Polyvinyl Chloride results in increased abundance of the compound] which affects metabolic process] which results in decreased abundance of Ornithine, in Intestines (PMID 39288879)
- [[Polyvinyl Chloride results in increased abundance of the compound] which affects metabolic process] which results in decreased abundance of prolylleucine, in Intestines (PMID 39288879)
- [[Polyvinyl Chloride results in increased abundance of the compound] which affects metabolic process] which results in decreased abundance of quinaldic acid, in Intestines (PMID 39288879)
- [[Polyvinyl Chloride results in increased abundance of the compound] which affects metabolic process] which results in decreased abundance of Sodium Cholate, in Intestines (PMID 39288879)
- [[Polyvinyl Chloride results in increased abundance of the compound] which affects metabolic process] which results in decreased abundance of S-sulphocysteine, in Intestines (PMID 39288879)
- [[Polyvinyl Chloride results in increased abundance of the compound] which affects metabolic process] which results in decreased abundance of Taurochenodeoxycholic Acid, in Intestines (PMID 39288879)
- [[Polyvinyl Chloride results in increased abundance of the compound] which affects metabolic process] which results in decreased abundance of Taurocholic Acid, in Intestines (PMID 39288879)
- [[Polyvinyl Chloride results in increased abundance of the compound] which affects metabolic process] which results in decreased abundance of Taurodeoxycholic Acid, in Intestines (PMID 39288879)
- [[Polyvinyl Chloride results in increased abundance of the compound] which affects metabolic process] which results in increased abundance of 11,12-epoxy-5,8,14-eicosatrienoic acid, in Intestines (PMID 39288879)
- [[Polyvinyl Chloride results in increased abundance of the compound] which affects metabolic process] which results in increased abundance of 13-hydroxyoctadecatrienic acid, in Intestines (PMID 39288879)
- [[Polyvinyl Chloride results in increased abundance of the compound] which affects metabolic process] which results in increased abundance of 6-pentylpyrone, in Intestines (PMID 39288879)
- [[Polyvinyl Chloride results in increased abundance of the compound] which affects metabolic process] which results in increased abundance of 9-deoxy-delta-9-prostaglandin D2, in Intestines (PMID 39288879)
- [[Polyvinyl Chloride results in increased abundance of the compound] which affects metabolic process] which results in increased abundance of Adenine, in Intestines (PMID 39288879)
- [[Polyvinyl Chloride results in increased abundance of the compound] which affects metabolic process] which results in increased abundance of Ascorbic Acid, in Intestines (PMID 39288879)
- [[Polyvinyl Chloride results in increased abundance of the compound] which affects metabolic process] which results in increased abundance of benzylideneacetone, in Intestines (PMID 39288879)
- [[Polyvinyl Chloride results in increased abundance of the compound] which affects metabolic process] which results in increased abundance of ethyl glucuronide, in Intestines (PMID 39288879)
- [[Polyvinyl Chloride results in increased abundance of the compound] which affects metabolic process] which results in increased abundance of gingerol, in Intestines (PMID 39288879)
- [[Polyvinyl Chloride results in increased abundance of the compound] which affects metabolic process] which results in increased abundance of Methenolone, in Intestines (PMID 39288879)
- [[Polyvinyl Chloride results in increased abundance of the compound] which affects metabolic process] which results in increased abundance of N-oleoyldopamine, in Intestines (PMID 39288879)
- [[Polyvinyl Chloride results in increased abundance of the compound] which affects metabolic process] which results in increased abundance of Ouabain, in Intestines (PMID 39288879)
- [[Polyvinyl Chloride results in increased abundance of the compound] which affects metabolic process] which results in increased abundance of Prostaglandin D2, in Intestines (PMID 39288879)
- [[Polyvinyl Chloride results in increased abundance of the compound] which affects metabolic process] which results in increased abundance of prostaglandin E3, in Intestines (PMID 39288879)
- [[Polyvinyl Chloride results in increased abundance of the compound] which affects metabolic process] which results in increased abundance of prostaglandin G2, in Intestines (PMID 39288879)
- [[Polyvinyl Chloride results in increased abundance of the compound] which affects metabolic process] which results in increased abundance of sepiapterin, in Intestines (PMID 39288879)
- [[Polyvinyl Chloride results in increased abundance of the compound] which affects metabolic process] which results in increased abundance of Spermidine, in Intestines (PMID 39288879)
- [[Polyvinyl Chloride results in increased abundance of the compound] which affects metabolic process] which results in increased abundance of tetrahydrocorticosterone, in Intestines (PMID 39288879)
- [[Polyvinyl Chloride results in increased abundance of the compound] which affects metabolic process] which results in increased abundance of valerophenone, in Intestines (PMID 39288879)
- [[Polyvinyl Chloride results in increased abundance of the compound] which affects metabolic process] which results in increased abundance of verrucarol, in Intestines (PMID 39288879)
- [Polystyrenes results in increased abundance of the compound analog] promotes the reaction [[sodium arsenite results in increased abundance of Arsenic] which results in decreased mitochondrial DNA replication], in Intestines, Mitochondria (PMID 38135083)
- [Polystyrenes results in increased abundance of the compound analog] which results in decreased mitochondrial DNA replication, in Intestines, Mitochondria (PMID 38135083)
- [sodium arsenite results in increased abundance of Arsenic] promotes the reaction [[Polystyrenes results in increased abundance of the compound analog] which results in decreased mitochondrial DNA replication], in Intestines, Mitochondria (PMID 38135083)
- [Polystyrenes results in increased abundance of the compound analog] promotes the reaction [[sodium arsenite results in increased abundance of Arsenic] which results in decreased monoamine oxidase activity], in Intestines (PMID 38135083)
- [Polystyrenes results in increased abundance of the compound analog] promotes the reaction [[[sodium arsenite results in increased abundance of Arsenic] which results in decreased monoamine oxidase activity] which results in decreased activity of MAO protein], in Intestines (PMID 38135083)
- [[Polystyrenes results in increased abundance of the compound] co-treated with [Cadmium Chloride results in increased abundance of Cadmium]] results in increased positive regulation of apoptotic process, in Embryo, Nonmammalian, Esophagus, Vertebral Body (PMID 34968615)
- [Polystyrenes results in increased abundance of the compound] which results in increased positive regulation of apoptotic process, in Embryo, Nonmammalian, Esophagus (PMID 34968615)
- [Cadmium Chloride results in increased abundance of Cadmium] promotes the reaction [[Polystyrenes results in increased abundance of the compound] which results in increased positive regulation of reactive oxygen species biosynthetic process], in Embryo, Nonmammalian (PMID 34968615)
- [Polystyrenes results in increased abundance of the compound] which results in increased positive regulation of reactive oxygen species biosynthetic process, in Embryo, Nonmammalian (PMID 34968615)
- [Polystyrenes results in increased abundance of the compound analog] which affects regulation of mitochondrial membrane potential, in Intestines, Mitochondria (PMID 38135083)
- [[sodium arsenite results in increased abundance of Arsenic] co-treated with [Polystyrenes results in increased abundance of the compound analog]] affects regulation of mitochondrial membrane potential, in Intestines, Mitochondria (PMID 38135083)
- [[Polystyrenes results in increased abundance of the compound analog] co-treated with [sodium arsenite results in increased abundance of Arsenic]] affects serotonin metabolic process, in Serum (PMID 38135083)
- [[[Polystyrenes results in increased abundance of the compound analog] co-treated with [sodium arsenite results in increased abundance of Arsenic]] affects serotonin metabolic process] which results in decreased abundance of Serotonin, in Serum (PMID 38135083)
- [Polystyrenes results in increased abundance of the compound analog] promotes the reaction [[[sodium arsenite results in increased abundance of Arsenic] which affects serotonin metabolic process] which results in decreased abundance of Serotonin], in Brain (PMID 38135083)
- [Polystyrenes results in increased abundance of the compound analog] promotes the reaction [[[sodium arsenite results in increased abundance of Arsenic] which affects serotonin metabolic process] which results in decreased abundance of Serotonin], in Intestines (PMID 38135083)
- [Polystyrenes results in increased abundance of the compound analog] which affects serotonin metabolic process, in Brain (PMID 38135083)
- [[Polystyrenes results in increased abundance of the compound analog] which affects serotonin metabolic process] which results in decreased abundance of Serotonin, in Brain (PMID 38135083)
- [sodium arsenite results in increased abundance of Arsenic] promotes the reaction [[[Polystyrenes results in increased abundance of the compound analog] which affects serotonin metabolic process] which results in decreased abundance of Serotonin], in Brain (PMID 38135083)
- [Cadmium co-treated with [Polypropylenes results in increased abundance of the compound]] results in increased superoxide dismutase activity, in Intestines (PMID 39288879)
- [[Polystyrenes results in increased abundance of the compound analog] which co-treated with Arsenic] results in increased superoxide dismutase activity, in Intestines (PMID 39603049)
- [[sodium arsenite results in increased abundance of Arsenic] co-treated with [Polystyrenes results in increased abundance of the compound analog]] results in increased superoxide dismutase activity, in Intestines (PMID 38135083)
- [the compound results in increased abundance of Polystyrenes] which results in decreased swimming behavior, in Embryo, Nonmammalian (PMID 39921884)
- [[Polystyrenes results in increased abundance of the compound analog] co-treated with [sodium arsenite results in increased abundance of Arsenic]] affects swimming behavior (PMID 38135083)
- [Polystyrenes results in increased abundance of the compound analog] promotes the reaction [[sodium arsenite results in increased abundance of Arsenic] which affects swimming behavior] (PMID 38135083)
- [Polystyrenes results in increased abundance of the compound analog] which affects swimming behavior (PMID 38135083)
- [sodium arsenite results in increased abundance of Arsenic] promotes the reaction [[Polystyrenes results in increased abundance of the compound analog] which affects swimming behavior] (PMID 38135083)

Compound: Microplastics (MeSH D000080545)
